PNP (Homo sapiens): relations recorded in Comparative Toxicogenomics Database (part 2 of 4)
Pathway Commons computed the links between genes from records about chemicals. Many just mean that two genes share a chemical or a treatment in the cited papers.

PNP changes the state of ERG28 [PMID 12928150, 19248796, 32406909]; ERH [PMID 12928150, 19248796, 32406909]; ERI3 [PMID 12928150, 19248796, 32406909]; ERMP1 [PMID 12928150, 19248796, 32406909]; ERN1 [PMID 12928150, 19248796, 32406909]; ERP29 [PMID 12928150, 19248796, 32406909]; ESCO1 [PMID 12928150, 19248796, 32406909]; ESCO2 [PMID 12928150, 19248796, 32406909]; ESD [PMID 12928150, 19248796, 32406909]; ESPL1 [PMID 12928150, 19248796, 32406909]; ESR1 [PMID 11014213, 12928150, 15963345, 19248796]; ESYT1 [PMID 12928150, 19248796, 32406909]; ETFA [PMID 12928150, 19248796, 32406909]; ETFB [PMID 12928150, 19248796, 32406909]; ETS1 [PMID 12928150, 19248796, 30177839]; ETS2 [PMID 12928150, 19248796, 32406909]; ETV1 [PMID 12928150, 19248796, 32406909]; ETV3 [PMID 12928150, 19248796, 32406909]; ETV5 [PMID 12928150, 19248796, 32406909]; EVA1A [PMID 12928150, 19248796, 32406909]; EVA1B [PMID 12928150, 19248796, 32406909]; EVC [PMID 12928150, 19248796, 32406909]; EVPL [PMID 12928150, 19248796, 32406909]; EXOC2 [PMID 12928150, 19248796, 32406909]; EXOC4 [PMID 12928150, 19248796, 32406909].
PNP changes the state of EXOC6B [PMID 12928150, 19248796, 32406909]; EXOSC1 [PMID 12928150, 19248796, 32406909]; EXOSC8 [PMID 12928150, 19248796, 32406909]; EYA1 [PMID 12928150, 19248796, 32406909]; EYA4 [PMID 12928150, 19248796, 32406909]; FABP4 [PMID 12928150, 19248796, 32406909]; FABP5 [PMID 12928150, 19248796, 32406909]; FAM120A [PMID 12928150, 19248796, 32406909]; FAM13B [PMID 12928150, 19248796, 32406909]; FAM162A [PMID 12928150, 19248796, 32406909]; FAM168A [PMID 12928150, 19248796, 32406909]; FAM20B [PMID 12928150, 19248796, 32406909]; FAM210A [PMID 12928150, 19248796, 32406909]; FAM210B [PMID 12928150, 19248796, 32406909]; FAM220A [PMID 12928150, 19248796, 32406909]; FAM53B [PMID 12928150, 19248796, 32406909]; FAM83D [PMID 12928150, 19248796, 32406909]; FAM86DP [PMID 12928150, 19248796, 32406909]; FAM86EP [PMID 12928150, 19248796, 32406909]; FAM91A1 [PMID 12928150, 19248796, 32406909]; FANCD2 [PMID 12928150, 19248796, 32406909]; FANCI [PMID 12928150, 19248796, 32406909]; FANCL [PMID 12928150, 19248796, 28535027]; FAR1 [PMID 12928150, 19248796, 32406909]; FARP1 [PMID 12928150, 19248796, 32406909].
PNP changes the state of FARSB [PMID 12928150, 19248796, 32406909]; FAS [PMID 12928150, 19248796, 32406909]; FASN [PMID 12928150, 19248796, 32406909]; FAT4 [PMID 12928150, 19248796, 32406909]; FAU [PMID 12928150, 19248796, 32406909]; FBF1 [PMID 12928150, 19248796, 32406909]; FBL [PMID 12928150, 19248796, 32406909]; FBN1 [PMID 12928150, 19248796, 32406909]; FBN2 [PMID 12928150, 19248796, 32406909]; FBRSL1 [PMID 12928150, 19248796, 32406909]; FBXL20 [PMID 12928150, 19248796, 32406909]; FBXO42 [PMID 12928150, 19248796, 32406909]; FBXW11 [PMID 12928150, 19248796, 32406909]; FBXW8 [PMID 12928150, 19248796, 32406909]; FCGBP [PMID 12928150, 19248796, 32406909]; FCHO2 [PMID 12928150, 19248796, 32406909]; FCHSD1 [PMID 12928150, 19248796, 32406909]; FDFT1 [PMID 12928150, 19248796, 32406909]; FDPS [PMID 12928150, 19248796, 32406909]; FDX1 [PMID 12928150, 19248796, 32406909]; FEM1C [PMID 12928150, 19248796, 32406909]; FEN1 [PMID 12928150, 19248796, 32406909]; FER [PMID 12928150, 19248796, 32406909]; FER1L4 [PMID 12928150, 19248796, 32406909]; FHIP1A [PMID 12928150, 19248796, 32406909].
PNP changes the state of FHL2 [PMID 12928150, 19248796, 32406909]; FIGN [PMID 12928150, 19248796, 32406909]; FIGNL1 [PMID 12928150, 19248796, 32406909]; FIS1 [PMID 12928150, 19248796, 32406909]; FKBP1A [PMID 12928150, 19248796, 32406909]; FKTN [PMID 12928150, 19248796, 32406909]; FLNA [PMID 12928150, 19248796, 32406909]; FLNB [PMID 12928150, 19248796, 32406909]; FLNC [PMID 12928150, 19248796, 32406909]; FLYWCH1 [PMID 12928150, 19248796, 32406909]; FMN2 [PMID 12928150, 19248796, 32406909]; FMNL2 [PMID 12928150, 19248796, 32406909]; FMR1 [PMID 12928150, 19248796, 32406909]; FN1 [PMID 12928150, 19248796, 32406909]; FN3KRP [PMID 12928150, 19248796, 32406909]; FNBP1 [PMID 12928150, 19248796, 32406909]; FNBP1L [PMID 12928150, 19248796, 32406909]; FNDC11 [PMID 12928150, 19248796, 32406909]; FNIP1 [PMID 12928150, 19248796, 32406909]; FOS [PMID 12928150, 19248796, 32406909]; FOXA1 [PMID 12928150, 19248796, 32406909]; FOXJ2 [PMID 12928150, 19248796, 32406909]; FOXK1 [PMID 12928150, 19248796, 32406909]; FOXN2 [PMID 12928150, 19248796, 32406909]; FOXO3 [PMID 12928150, 19248796, 32406909].
PNP changes the state of FRG1 [PMID 12928150, 19248796, 32406909]; FRS2 [PMID 12928150, 19248796, 32406909]; FRYL [PMID 12928150, 19248796, 32406909]; FSTL3 [PMID 12928150, 19248796, 32406909]; FTL [PMID 12928150, 19248796, 32406909]; FUBP3 [PMID 12928150, 19248796, 32406909]; FUNDC1 [PMID 12928150, 19248796, 32406909]; FXN [PMID 12928150, 19248796, 32406909]; G0S2 [PMID 12928150, 19248796, 32406909]; G2E3 [PMID 12928150, 19248796, 32406909]; G3BP1 [PMID 12928150, 19248796, 32406909]; G3BP2 [PMID 12928150, 19248796, 32406909]; G6PC3 [PMID 12928150, 19248796, 32406909]; GABARAP [PMID 12928150, 19248796, 32406909]; GABBR1 [PMID 12928150, 19248796, 32406909]; GABRA3 [PMID 12928150, 19248796, 32406909]; GADD45GIP1 [PMID 12928150, 19248796, 32406909]; GALC [PMID 12928150, 19248796, 32406909]; GALK2 [PMID 12928150, 19248796, 32406909]; GAN [PMID 12928150, 19248796, 32406909]; GAPVD1 [PMID 12928150, 19248796, 32406909]; GAR1 [PMID 12928150, 19248796, 32406909]; GAS5 [PMID 12928150, 19248796, 32406909]; GATA6 [PMID 12928150, 19248796, 32406909]; GBF1 [PMID 12928150, 19248796, 32406909].
PNP changes the state of GCA [PMID 12928150, 19248796, 32406909]; GCLC [PMID 12928150, 19248796, 32406909]; GCN1 [PMID 12928150, 19248796, 32406909]; GDF15 [PMID 12928150, 19248796, 32406909]; GDI2 [PMID 12928150, 19248796, 32406909]; GEM [PMID 12928150, 19248796, 32406909]; GEMIN2 [PMID 12928150, 19248796, 32406909]; GEMIN6 [PMID 12928150, 19248796, 32406909]; GFM1 [PMID 12928150, 19248796, 32406909]; GFPT1 [PMID 12928150, 19248796, 32406909]; GGCT [PMID 12928150, 19248796, 32406909]; GGH [PMID 12928150, 19248796, 32406909]; GHITM [PMID 12928150, 19248796, 32406909]; GIHCG [PMID 12928150, 19248796, 32406909]; GINS2 [PMID 12928150, 19248796, 32406909]; GINS3 [PMID 12928150, 19248796, 32406909]; GK [PMID 12928150, 19248796, 32406909]; GLCCI1 [PMID 12928150, 19248796, 32406909]; GLIPR2 [PMID 12928150, 19248796, 32406909]; GLIS1 [PMID 12928150, 19248796, 32406909]; GLO1 [PMID 12928150, 19248796, 32406909]; GLRX3 [PMID 12928150, 19248796, 32406909]; GLRX5 [PMID 12928150, 19248796, 32406909]; GLUD1 [PMID 12928150, 19248796, 32406909]; GMCL1 [PMID 12928150, 19248796, 32406909].
PNP changes the state of GMPPA [PMID 12928150, 19248796, 32406909]; GNAI2 [PMID 12928150, 19248796, 32406909]; GNAI3 [PMID 12928150, 19248796, 32406909]; GNB2 [PMID 12928150, 19248796, 32406909]; GNE [PMID 12928150, 19248796, 32406909]; GNG10 [PMID 12928150, 19248796, 32406909]; GNG11 [PMID 12928150, 19248796, 32406909]; GNPAT [PMID 12928150, 19248796, 32406909]; GNPDA1 [PMID 12928150, 19248796, 32406909]; GNPNAT1 [PMID 12928150, 19248796, 32406909]; GNPTAB [PMID 12928150, 19248796, 32406909]; GOLGA3 [PMID 12928150, 19248796, 32406909]; GOLGA7 [PMID 12928150, 19248796, 32406909]; GOLGB1 [PMID 12928150, 19248796, 32406909]; GOLT1B [PMID 12928150, 19248796, 32406909]; GON4L [PMID 12928150, 19248796, 32406909]; GORASP2 [PMID 12928150, 19248796, 32406909]; GOT1 [PMID 12928150, 19248796, 32406909]; GOT2 [PMID 12928150, 19248796, 32406909]; GPATCH11 [PMID 12928150, 19248796, 32406909]; GPATCH8 [PMID 12928150, 19248796, 32406909]; GPHN [PMID 12928150, 19248796, 32406909]; GPM6A [PMID 12928150, 19248796, 32406909]; GPS1 [PMID 12928150, 19248796, 32406909]; GPSM2 [PMID 12928150, 19248796, 32406909].
PNP changes the state of GPT2 [PMID 12928150, 19248796, 32406909]; GPX1 [PMID 12928150, 19248796, 32406909]; GPX8 [PMID 12928150, 19248796, 32406909]; GRAMD1B [PMID 12928150, 19248796, 32406909]; GRB10 [PMID 12928150, 19248796, 32406909]; GRB2 [PMID 12928150, 14674888, 19248796]; GREM1 [PMID 12928150, 19248796, 32406909]; GRHL1 [PMID 12928150, 19248796, 32406909]; GRPEL2 [PMID 12928150, 19248796, 32406909]; GSKIP [PMID 12928150, 19248796, 32406909]; GSTM3 [PMID 12928150, 19248796, 32406909]; GSTO1 [PMID 12928150, 19248796, 32406909]; GSTP1 [PMID 12928150, 19248796, 32406909]; GSTT1 [PMID 12928150, 19248796, 32406909]; GSTZ1 [PMID 12928150, 19248796, 32406909]; GTDC1 [PMID 12928150, 19248796, 32406909]; GTF2A1 [PMID 12928150, 19248796, 32406909]; GTF2A2 [PMID 12928150, 19248796, 32406909]; GTF2B [PMID 12928150, 19248796, 32406909]; GTF2F2 [PMID 12928150, 19248796, 32406909]; GTF2H5 [PMID 12928150, 19248796, 32406909]; GTF3C3 [PMID 12928150, 19248796, 32406909]; GTPBP1 [PMID 12928150, 19248796, 32406909]; GUK1 [PMID 12928150, 19248796, 32406909]; GULP1 [PMID 12928150, 19248796, 32406909].
PNP changes the state of GYG1 [PMID 12928150, 19248796, 32406909]; H1-3 [PMID 12928150, 19248796, 32406909]; H2AC20 [PMID 12928150, 19248796, 32406909]; H2ACP1 [PMID 12928150, 19248796, 32406909]; H2AX [PMID 12928150, 19248796, 32406909]; H2AZ1 [PMID 12928150, 19248796, 32406909]; H3-3A [PMID 12928150, 19248796, 32406909]; H3-3B [PMID 12928150, 19248796, 32406909]; H4C1 [PMID 12928150, 19248796, 32406909]; H4C11 [PMID 12928150, 19248796, 32406909]; H4C12 [PMID 12928150, 19248796, 32406909]; H4C13 [PMID 12928150, 19248796, 32406909]; H4C14 [PMID 12928150, 19248796, 32406909]; H4C15 [PMID 12928150, 19248796, 32406909]; H4C16 [PMID 12928150, 19248796, 32406909]; H4C2 [PMID 12928150, 19248796, 32406909]; H4C3 [PMID 12928150, 19248796, 32406909]; H4C4 [PMID 12928150, 19248796, 32406909]; H4C5 [PMID 12928150, 19248796, 32406909]; H4C6 [PMID 12928150, 19248796, 32406909]; H4C8 [PMID 12928150, 19248796, 32406909]; H4C9 [PMID 12928150, 19248796, 32406909]; HACE1 [PMID 12928150, 19248796, 32406909]; HAT1 [PMID 12928150, 19248796, 32406909]; HAUS6 [PMID 12928150, 19248796, 32406909].
PNP changes the state of HAUS7 [PMID 12928150, 19248796, 32406909]; HAX1 [PMID 12928150, 19248796, 32406909]; HBP1 [PMID 12928150, 19248796, 32406909]; HBS1L [PMID 12928150, 19248796, 32406909]; HDAC8 [PMID 12928150, 19248796, 32406909]; HDDC2 [PMID 12928150, 19248796, 32406909]; HEATR1 [PMID 12928150, 19248796, 32406909]; HEATR6 [PMID 12928150, 19248796, 32406909]; HEBP1 [PMID 12928150, 19248796, 32406909]; HECTD1 [PMID 12928150, 19248796, 32406909]; HECTD4 [PMID 12928150, 19248796, 32406909]; HELB [PMID 12928150, 19248796, 32406909]; HELZ [PMID 12928150, 19248796, 32406909]; HELZ2 [PMID 12928150, 19248796, 32406909]; HERC1 [PMID 12928150, 19248796, 32406909]; HERC2 [PMID 12928150, 19248796, 32406909]; HERC5 [PMID 12928150, 19248796, 32406909]; HES1 [PMID 12928150, 19248796, 32406909]; HIF1A [PMID 12928150, 19248796, 32406909]; HIGD2A [PMID 12928150, 19248796, 32406909]; HIKESHI [PMID 12928150, 19248796, 32406909]; HINT1 [PMID 12928150, 19248796, 32406909]; HIP1 [PMID 12928150, 19248796, 32406909]; HIPK1 [PMID 12928150, 19248796, 32406909]; HIPK2 [PMID 12928150, 19248796, 32406909].
PNP changes the state of HIPK3 [PMID 12928150, 19248796, 32406909]; HIVEP1 [PMID 12928150, 19248796, 32406909]; HIVEP2 [PMID 12928150, 19248796, 32406909]; HK1 [PMID 12928150, 19248796, 32406909]; HK2 [PMID 12928150, 19248796, 32406909]; HLTF [PMID 12928150, 19248796, 32406909]; HMBOX1 [PMID 12928150, 19248796, 32406909]; HMGB1 [PMID 12928150, 19248796, 32406909]; HMGB2 [PMID 12928150, 19248796, 32406909]; HMGB3 [PMID 12928150, 19248796, 32406909]; HMGN2 [PMID 12928150, 19248796, 32406909]; HMGN3 [PMID 12928150, 19248796, 32406909]; HMMR [PMID 12928150, 19248796, 32406909]; HMOX1 [PMID 12928150, 18550526, 19248796, 32406909]; HNRNPC [PMID 12928150, 19248796, 32406909]; HNRNPDL [PMID 12928150, 19248796, 32406909]; HNRNPUL1 [PMID 12928150, 19248796, 32406909]; HOXB5 [PMID 12928150, 19248796, 32406909]; HPRT1 [PMID 12928150, 19248796, 32406909]; HPS3 [PMID 12928150, 19248796, 32406909]; HSBP1 [PMID 12928150, 19248796, 32406909]; HSCB [PMID 12928150, 19248796, 32406909]; HSD17B11 [PMID 12928150, 19248796, 32406909]; HSD17B7P2 [PMID 12928150, 19248796, 32406909]; HSPA12A [PMID 12928150, 19248796, 32406909].
PNP changes the state of HSPA13 [PMID 12928150, 19248796, 32406909]; HSPA14 [PMID 12928150, 19248796, 32406909]; HSPA1A [PMID 12928150, 19248796, 32406909]; HSPA1B [PMID 12928150, 19248796, 32406909]; HSPA6 [PMID 12928150, 19248796, 32406909]; HSPA8 [PMID 12928150, 19248796, 32406909]; HSPB1 [PMID 12928150, 19248796, 32406909]; HSPBAP1 [PMID 12928150, 19248796, 32406909]; HSPG2 [PMID 12928150, 19248796, 32406909]; HTATIP2 [PMID 12928150, 19248796, 32406909]; HTT [PMID 12928150, 19248796, 32406909]; HUS1 [PMID 12928150, 19248796, 32406909]; HUWE1 [PMID 12928150, 19248796, 32406909]; HYLS1 [PMID 12928150, 19248796, 32406909]; IARS1 [PMID 12928150, 19248796, 32406909]; IBTK [PMID 12928150, 19248796, 32406909]; IDH1 [PMID 12928150, 19248796, 32406909]; IDH2 [PMID 12928150, 19248796, 32406909]; IER2 [PMID 12928150, 19248796, 32406909]; IER3IP1 [PMID 12928150, 19248796, 32406909]; IFI44 [PMID 12928150, 19248796, 32406909]; IFIH1 [PMID 12928150, 19248796, 32406909]; IFIT1 [PMID 12928150, 19248796, 32406909]; IFIT2 [PMID 12928150, 19248796, 32406909]; IFIT3 [PMID 12928150, 19248796, 32406909].
PNP changes the state of IFNB1 [PMID 12928150, 19248796, 32406909]; IFT172 [PMID 12928150, 19248796, 32406909]; IFT22 [PMID 12928150, 19248796, 32406909]; IFT43 [PMID 12928150, 19248796, 32406909]; IFT81 [PMID 12928150, 19248796, 32406909]; IFTAP [PMID 12928150, 19248796, 32406909]; IGBP1 [PMID 12928150, 19248796, 32406909]; IGF2BP1 [PMID 12928150, 19248796, 32406909]; IGF2R [PMID 12928150, 19248796, 32406909]; IKBKB [PMID 10967126, 12928150, 19248796, 30177839]; IL12A [PMID 12928150, 19248796, 25680285]; IL12B [PMID 12928150, 19248796, 25680285]; IL18 [PMID 12928150, 19248796, 32406909]; IL23A [PMID 12928150, 19248796, 25680285]; IL24 [PMID 12928150, 19248796, 32406909]; IL6R [PMID 12928150, 19248796, 32406909]; IL7R [PMID 12928150, 19248796, 32406909]; ILF2 [PMID 12928150, 19248796, 32406909]; IMMP2L [PMID 12928150, 19248796, 32406909]; IMPA1 [PMID 12928150, 19248796, 32406909]; IMPACT [PMID 12928150, 19248796, 32406909]; INCENP [PMID 12928150, 19248796, 32406909]; ING1 [PMID 12928150, 19248796, 32406909]; ING4 [PMID 12928150, 19248796, 32406909]; INIP [PMID 12928150, 19248796, 32406909].
PNP changes the state of INO80 [PMID 12928150, 19248796, 32406909]; INO80C [PMID 12928150, 19248796, 32406909]; INPP1 [PMID 12928150, 19248796, 32406909]; INPPL1 [PMID 12928150, 19248796, 32406909]; INS [PMID 12928150, 19248796, 31555879]; INTS1 [PMID 12928150, 19248796, 32406909]; INTS8 [PMID 12928150, 19248796, 32406909]; INTS9 [PMID 12928150, 19248796, 32406909]; IPMK [PMID 12928150, 19248796, 32406909]; IPO5 [PMID 12928150, 19248796, 32406909]; IPO7 [PMID 12928150, 19248796, 32406909]; IPO8 [PMID 12928150, 19248796, 32406909]; IPW [PMID 12928150, 19248796, 32406909]; IQGAP1 [PMID 12928150, 19248796, 32406909]; IQGAP3 [PMID 12928150, 19248796, 32406909]; IRAK2 [PMID 12928150, 19248796, 32406909]; ISCA2 [PMID 12928150, 19248796, 32406909]; ISG20 [PMID 12928150, 19248796, 32406909]; ISOC2 [PMID 12928150, 19248796, 32406909]; ITCH [PMID 12928150, 19248796, 32406909]; ITGAE [PMID 12928150, 19248796, 32406909]; ITGB1BP1 [PMID 12928150, 19248796, 32406909]; ITPR1 [PMID 12928150, 19248796, 32406909]; ITPR3 [PMID 12928150, 19248796, 32406909]; ITPRID2 [PMID 12928150, 19248796, 32406909].
PNP changes the state of ITPRIPL2 [PMID 12928150, 19248796, 32406909]; ITSN1 [PMID 12928150, 19248796, 32406909]; JADE1 [PMID 12928150, 19248796, 32406909]; JADE3 [PMID 12928150, 19248796, 32406909]; JAG1 [PMID 12928150, 19248796, 32406909]; JAK1 [PMID 12928150, 19248796, 32406909]; JDP2 [PMID 12928150, 19248796, 32406909]; JKAMP [PMID 12928150, 19248796, 32406909]; JMJD1C [PMID 12928150, 19248796, 32406909]; JMY [PMID 12928150, 19248796, 32406909]; JPX [PMID 12928150, 19248796, 32406909]; JUND [PMID 12928150, 19248796, 32406909]; KANK1 [PMID 12928150, 19248796, 32406909]; KANSL1 [PMID 12928150, 19248796, 32406909]; KAT2B [PMID 12928150, 19248796, 32406909]; KAT6A [PMID 12928150, 19248796, 32406909]; KAT6B [PMID 12928150, 19248796, 32406909]; KAT7 [PMID 12928150, 19248796, 32406909]; KATNA1 [PMID 12928150, 19248796, 32406909]; KATNBL1 [PMID 12928150, 19248796, 32406909]; KBTBD2 [PMID 12928150, 19248796, 32406909]; KCMF1 [PMID 12928150, 19248796, 32406909]; KCNH5 [PMID 12928150, 19248796, 32406909]; KCNQ2 [PMID 12928150, 19248796, 32406909]; KCNV1 [PMID 12928150, 19248796, 32406909].
PNP changes the state of KCTD12 [PMID 12928150, 19248796, 32406909]; KCTD6 [PMID 12928150, 19248796, 32406909]; KCTD8 [PMID 12928150, 19248796, 32406909]; KDELR1 [PMID 12928150, 19248796, 32406909]; KDM3A [PMID 12928150, 19248796, 32406909]; KDM3B [PMID 12928150, 19248796, 32406909]; KDM4A [PMID 12928150, 19248796, 32406909]; KDM5C [PMID 12928150, 19248796, 32406909]; KDM7A [PMID 12928150, 19248796, 32406909]; KIAA0232 [PMID 12928150, 19248796, 32406909]; KIAA1217 [PMID 12928150, 19248796, 32406909]; KIAA1549 [PMID 12928150, 19248796, 32406909]; KIAA1671 [PMID 12928150, 19248796, 32406909]; KIDINS220 [PMID 12928150, 19248796, 32406909]; KIF11 [PMID 12928150, 19248796, 32406909]; KIF13A [PMID 12928150, 19248796, 32406909]; KIF13B [PMID 12928150, 19248796, 32406909]; KIF14 [PMID 12928150, 19248796, 32406909]; KIF15 [PMID 12928150, 19248796, 32406909]; KIF16B [PMID 12928150, 19248796, 32406909]; KIF18A [PMID 12928150, 19248796, 32406909]; KIF18B [PMID 12928150, 19248796, 32406909]; KIF1B [PMID 12928150, 19248796, 32406909]; KIF1C [PMID 12928150, 19248796, 32406909]; KIF20A [PMID 12928150, 19248796, 32406909].
PNP changes the state of KIF20B [PMID 12928150, 19248796, 32406909]; KIF23 [PMID 12928150, 19248796, 32406909]; KIF2C [PMID 12928150, 19248796, 32406909]; KIF3B [PMID 12928150, 19248796, 32406909]; KIF3C [PMID 12928150, 19248796, 32406909]; KIF4A [PMID 12928150, 19248796, 32406909]; KIFC1 [PMID 12928150, 19248796, 32406909]; KIZ [PMID 12928150, 19248796, 32406909]; KLF11 [PMID 12928150, 19248796, 32406909]; KLF12 [PMID 12928150, 19248796, 32406909]; KLF3 [PMID 12928150, 19248796, 32406909]; KLHL24 [PMID 12928150, 19248796, 32406909]; KMT2A [PMID 12928150, 19248796, 32406909]; KMT2B [PMID 12928150, 19248796, 32406909]; KMT2C [PMID 12928150, 19248796, 32406909]; KMT2D [PMID 12928150, 19248796, 32406909]; KMT2E-AS1 [PMID 12928150, 19248796, 32406909]; KNL1 [PMID 12928150, 19248796, 32406909]; KNSTRN [PMID 12928150, 19248796, 32406909]; KNTC1 [PMID 12928150, 19248796, 32406909]; KRAS [PMID 12928150, 19248796, 31009485]; KRCC1 [PMID 12928150, 19248796, 32406909]; KRT10 [PMID 12928150, 19248796, 32406909]; KRT17 [PMID 12928150, 19248796, 32406909]; KRT20 [PMID 12928150, 19248796, 32406909].
PNP changes the state of KRT34 [PMID 12928150, 19248796, 32406909]; KRT75 [PMID 12928150, 19248796, 32406909]; KSR1 [PMID 12928150, 19248796, 32406909]; KSR2 [PMID 12928150, 19248796, 32406909]; KTN1-AS1 [PMID 12928150, 19248796, 32406909]; L2HGDH [PMID 12928150, 19248796, 32406909]; LACTB2 [PMID 12928150, 19248796, 32406909]; LAMA5 [PMID 12928150, 19248796, 32406909]; LAMTOR2 [PMID 12928150, 19248796, 32406909]; LAMTOR4 [PMID 12928150, 19248796, 32406909]; LANCL1 [PMID 12928150, 19248796, 32406909]; LAP3 [PMID 12928150, 19248796, 32406909]; LARS1 [PMID 12928150, 19248796, 32406909]; LARS2 [PMID 12928150, 19248796, 32406909]; LATS2 [PMID 12928150, 19248796, 32406909]; LDHA [PMID 12928150, 19248796, 32406909]; LDHB [PMID 12928150, 19248796, 32406909]; LEMD3 [PMID 12928150, 19248796, 32406909]; LGALS1 [PMID 12928150, 19248796, 32406909]; LGALS3 [PMID 12928150, 19248796, 32406909]; LIMA1 [PMID 12928150, 19248796, 32406909]; LIMD1 [PMID 12928150, 19248796, 32406909]; LIMS1 [PMID 12928150, 19248796, 32406909]; LIN52 [PMID 12928150, 19248796, 32406909]; LIN54 [PMID 12928150, 19248796, 32406909].
PNP changes the state of LIN9 [PMID 12928150, 19248796, 32406909]; LINC00163 [PMID 12928150, 19248796, 32406909]; LINC00499 [PMID 12928150, 19248796, 32406909]; LINC00523 [PMID 12928150, 19248796, 32406909]; LINC00965 [PMID 12928150, 19248796, 32406909]; LINC01089 [PMID 12928150, 19248796, 32406909]; LINC01111 [PMID 12928150, 19248796, 32406909]; LINC01118 [PMID 12928150, 19248796, 32406909]; LINC01441 [PMID 12928150, 19248796, 32406909]; LINC01446 [PMID 12928150, 19248796, 32406909]; LINC02315 [PMID 12928150, 19248796, 32406909]; LLGL2 [PMID 12928150, 19248796, 32406909]; LLPH [PMID 12928150, 19248796, 32406909]; LMNB1 [PMID 12928150, 19248796, 32406909]; LMO7 [PMID 12928150, 19248796, 32406909]; LMTK2 [PMID 12928150, 19248796, 32406909]; LNX1 [PMID 12928150, 19248796, 32406909]; LONP1 [PMID 12928150, 19248796, 32406909]; LPCAT1 [PMID 12928150, 19248796, 32406909]; LPIN2 [PMID 12928150, 19248796, 32406909]; LPXN [PMID 12928150, 19248796, 32406909]; LRATD2 [PMID 12928150, 19248796, 32406909]; LRBA [PMID 12928150, 19248796, 32406909]; LRCH1 [PMID 12928150, 19248796, 32406909]; LRCH3 [PMID 12928150, 19248796, 32406909].
PNP changes the state of LRP1 [PMID 12928150, 19248796, 32406909]; LRPPRC [PMID 12928150, 19248796, 32406909]; LRR1 [PMID 12928150, 19248796, 32406909]; LRRK1 [PMID 12928150, 19248796, 32406909]; LSM1 [PMID 12928150, 19248796, 32406909]; LSM10 [PMID 12928150, 19248796, 32406909]; LSM14A [PMID 12928150, 19248796, 32406909]; LSM14B [PMID 12928150, 19248796, 32406909]; LSM3 [PMID 12928150, 19248796, 32406909]; LSM4 [PMID 12928150, 19248796, 32406909]; LSM5 [PMID 12928150, 19248796, 32406909]; LSM6 [PMID 12928150, 19248796, 32406909]; LSM8 [PMID 12928150, 19248796, 32406909]; LTA4H [PMID 12928150, 19248796, 32406909]; LTBP2 [PMID 12928150, 19248796, 32406909]; LTN1 [PMID 12928150, 19248796, 32406909]; LUC7L2 [PMID 12928150, 19248796, 32406909]; LUZP1 [PMID 12928150, 19248796, 32406909]; LY96 [PMID 12928150, 19248796, 32406909]; LYSET [PMID 12928150, 19248796, 32406909]; LYSMD3 [PMID 12928150, 19248796, 32406909]; MACF1 [PMID 12928150, 19248796, 32406909]; MAD2L1 [PMID 12928150, 19248796, 32406909]; MAD2L1BP [PMID 12928150, 19248796, 32406909]; MAD2L2 [PMID 12928150, 19248796, 32406909].
PNP changes the state of MAGI1 [PMID 12928150, 19248796, 32406909]; MAGOHB [PMID 12928150, 19248796, 32406909]; MALSU1 [PMID 12928150, 19248796, 32406909]; MAN2A1 [PMID 12928150, 19248796, 32406909]; MANF [PMID 12928150, 19248796, 32406909]; MAP1B [PMID 12928150, 19248796, 32406909]; MAP2K4 [PMID 12928150, 19248796, 32406909]; MAP3K20 [PMID 12928150, 19248796, 32406909]; MAP3K21 [PMID 12928150, 19248796, 32406909]; MAP3K3 [PMID 12928150, 19248796, 32406909]; MAP3K4 [PMID 12928150, 19248796, 32406909]; MAP3K8 [PMID 12928150, 19248796, 32406909]; MAP4K3 [PMID 12928150, 19248796, 32406909]; MAP4K4 [PMID 12928150, 19248796, 32406909]; MAPK1 [PMID 12928150, 19248796, 32406909]; MAPK8 [PMID 12928150, 19248796, 32406909]; MAPK8IP3 [PMID 12928150, 19248796, 32406909]; MAPK9 [PMID 12928150, 19248796, 22366412]; MAPKBP1 [PMID 12928150, 19248796, 32406909]; MARCHF1 [PMID 12928150, 19248796, 32406909]; MARCHF5 [PMID 12928150, 19248796, 32406909]; MARF1 [PMID 12928150, 19248796, 32406909]; MARK2P9 [PMID 12928150, 19248796, 32406909]; MARK3 [PMID 12928150, 19248796, 32406909]; MAST4 [PMID 12928150, 19248796, 32406909].
PNP changes the state of MAU2 [PMID 12928150, 19248796, 32406909]; MAVS [PMID 12928150, 19248796, 32406909]; MBNL1 [PMID 12928150, 19248796, 32406909]; MBP [PMID 12928150, 19248796, 32406909]; MBTPS1 [PMID 12928150, 19248796, 32406909]; MCM3AP [PMID 12928150, 19248796, 32406909]; MCM6 [PMID 12928150, 19248796, 32406909]; MCRIP2 [PMID 12928150, 19248796, 32406909]; MCTP1 [PMID 12928150, 19248796, 32406909]; MDC1 [PMID 12928150, 19248796, 32406909]; MDH1 [PMID 12928150, 19248796, 32406909]; MDH2 [PMID 12928150, 19248796, 32406909]; MDM2 [PMID 12928150, 19248796, 30177839, 32406909]; MEAF6 [PMID 12928150, 19248796, 32406909]; MECR [PMID 12928150, 19248796, 32406909]; MED10 [PMID 12928150, 19248796, 32406909]; MED12 [PMID 12928150, 19248796, 32406909]; MED12L [PMID 12928150, 19248796, 32406909]; MED13 [PMID 12928150, 19248796, 32406909]; MED13L [PMID 12928150, 19248796, 32406909]; MED14 [PMID 12928150, 19248796, 32406909]; MED21 [PMID 12928150, 19248796, 32406909]; MED23 [PMID 12928150, 19248796, 32406909]; MEF2A [PMID 12928150, 19248796, 32406909]; MEF2D [PMID 12928150, 19248796, 32406909].
PNP changes the state of MEGF6 [PMID 12928150, 19248796, 32406909]; MEIS1 [PMID 12928150, 19248796, 32406909]; MERTK [PMID 12928150, 19248796, 32406909]; MET [PMID 12928150, 19248796, 32406909]; METTL14 [PMID 12928150, 19248796, 32406909]; METTL16 [PMID 12928150, 19248796, 32406909]; METTL26 [PMID 12928150, 19248796, 32406909]; METTL27 [PMID 12928150, 19248796, 32406909]; METTL6 [PMID 12928150, 19248796, 32406909]; METTL8 [PMID 12928150, 19248796, 32406909]; METTL9 [PMID 12928150, 19248796, 32406909]; MGAT5 [PMID 12928150, 19248796, 32406909]; MGMT [PMID 12928150, 19248796, 32406909]; MGST1 [PMID 12928150, 19248796, 32406909]; MGST3 [PMID 12928150, 19248796, 32406909]; MIB1 [PMID 12928150, 19248796, 32406909]; MICALL1 [PMID 12928150, 19248796, 32406909]; MICOS10 [PMID 12928150, 19248796, 32406909]; MICOS13 [PMID 12928150, 19248796, 32406909]; MICU1 [PMID 12928150, 19248796, 32406909]; MICU3 [PMID 12928150, 19248796, 32406909]; MID1 [PMID 12928150, 19248796, 32406909]; MIEN1 [PMID 12928150, 19248796, 32406909]; MIF [PMID 12928150, 19248796, 32406909]; MIGA1 [PMID 12928150, 19248796, 32406909].
PNP changes the state of MINK1 [PMID 12928150, 19248796, 32406909]; MIR103A1 [PMID 12928150, 19248796, 32406909]; MIR21 [PMID 12928150, 19248796, 22387281]; MIR34A [PMID 12928150, 19248796, 25281835]; MIR4435-2HG [PMID 12928150, 19248796, 32406909]; MIS18A [PMID 12928150, 19248796, 32406909]; MIS18BP1 [PMID 12928150, 19248796, 32406909]; MITF [PMID 12928150, 19248796, 32406909]; MIX23 [PMID 12928150, 19248796, 32406909]; MKI67 [PMID 12928150, 19248796, 32406909]; MKKS [PMID 12928150, 19248796, 32406909]; MMAB [PMID 12928150, 19248796, 32406909]; MMADHC [PMID 12928150, 19248796, 32406909]; MMP9 [PMID 12928150, 19248796, 22011395]; MND1 [PMID 12928150, 19248796, 32406909]; MOB1A [PMID 12928150, 19248796, 32406909]; MOCOS [PMID 12928150, 19248796, 32406909]; MOCS2 [PMID 12928150, 19248796, 32406909]; MORC3 [PMID 12928150, 19248796, 32406909]; MORF4L1 [PMID 12928150, 19248796, 32406909]; MORN2 [PMID 12928150, 19248796, 32406909]; MOSPD1 [PMID 12928150, 19248796, 32406909]; MOSPD2 [PMID 12928150, 19248796, 32406909]; MPDZ [PMID 12928150, 19248796, 32406909]; MPI [PMID 12928150, 19248796, 32406909].
PNP changes the state of MPP1 [PMID 12928150, 19248796, 32406909]; MREG [PMID 12928150, 19248796, 32406909]; MRM2 [PMID 12928150, 19248796, 32406909]; MRPL1 [PMID 12928150, 19248796, 32406909]; MRPL11 [PMID 12928150, 19248796, 32406909]; MRPL13 [PMID 12928150, 19248796, 32406909]; MRPL14 [PMID 12928150, 19248796, 32406909]; MRPL16 [PMID 12928150, 19248796, 32406909]; MRPL17 [PMID 12928150, 19248796, 32406909]; MRPL18 [PMID 12928150, 19248796, 32406909]; MRPL19 [PMID 12928150, 19248796, 32406909]; MRPL2 [PMID 12928150, 19248796, 32406909]; MRPL20 [PMID 12928150, 19248796, 32406909]; MRPL21 [PMID 12928150, 19248796, 32406909]; MRPL22 [PMID 12928150, 19248796, 32406909]; MRPL24 [PMID 12928150, 19248796, 32406909]; MRPL27 [PMID 12928150, 19248796, 32406909]; MRPL3 [PMID 12928150, 19248796, 32406909]; MRPL30 [PMID 12928150, 19248796, 32406909]; MRPL33 [PMID 12928150, 19248796, 32406909]; MRPL35 [PMID 12928150, 19248796, 32406909]; MRPL37 [PMID 12928150, 19248796, 32406909]; MRPL39 [PMID 12928150, 19248796, 32406909]; MRPL40 [PMID 12928150, 19248796, 32406909]; MRPL41 [PMID 12928150, 19248796, 32406909].
PNP changes the state of MRPL42 [PMID 12928150, 19248796, 32406909]; MRPL44 [PMID 12928150, 19248796, 32406909]; MRPL45 [PMID 12928150, 19248796, 32406909]; MRPL47 [PMID 12928150, 19248796, 32406909]; MRPL48 [PMID 12928150, 19248796, 32406909]; MRPL50 [PMID 12928150, 19248796, 32406909]; MRPL51 [PMID 12928150, 19248796, 32406909]; MRPL52 [PMID 12928150, 19248796, 32406909]; MRPL53 [PMID 12928150, 19248796, 32406909]; MRPL55 [PMID 12928150, 19248796, 32406909]; MRPL58 [PMID 12928150, 19248796, 32406909]; MRPL9 [PMID 12928150, 19248796, 32406909]; MRPS10 [PMID 12928150, 19248796, 32406909]; MRPS11 [PMID 12928150, 19248796, 32406909]; MRPS15 [PMID 12928150, 19248796, 32406909]; MRPS16 [PMID 12928150, 19248796, 32406909]; MRPS17 [PMID 12928150, 19248796, 32406909]; MRPS18C [PMID 12928150, 19248796, 32406909]; MRPS2 [PMID 12928150, 19248796, 32406909]; MRPS21 [PMID 12928150, 19248796, 32406909]; MRPS22 [PMID 12928150, 19248796, 32406909]; MRPS23 [PMID 12928150, 19248796, 32406909]; MRPS28 [PMID 12928150, 19248796, 32406909]; MRPS30 [PMID 12928150, 19248796, 32406909]; MRPS33 [PMID 12928150, 19248796, 32406909].
PNP changes the state of MRPS35 [PMID 12928150, 19248796, 32406909]; MRPS5 [PMID 12928150, 19248796, 32406909]; MRPS9 [PMID 12928150, 19248796, 32406909]; MRRF [PMID 12928150, 19248796, 32406909]; MSANTD3-TMEFF1 [PMID 12928150, 19248796, 32406909]; MSL3B [PMID 12928150, 19248796, 32406909]; MSMP [PMID 12928150, 19248796, 32406909]; MSN [PMID 12928150, 19248796, 32406909]; MSRA [PMID 12928150, 19248796, 32406909]; MSRB1 [PMID 12928150, 19248796, 32406909]; MT-CO2 [PMID 12928150, 19248796, 32406909]; MT1X [PMID 12928150, 19248796, 32406909]; MT2A [PMID 12928150, 19248796, 32406909]; MTCL2 [PMID 12928150, 19248796, 32406909]; MTFR1 [PMID 12928150, 19248796, 32406909]; MTFR2 [PMID 12928150, 19248796, 32406909]; MTHFD2L [PMID 12928150, 19248796, 32406909]; MTIF2 [PMID 12928150, 19248796, 32406909]; MTM1 [PMID 12928150, 19248796, 32406909]; MTMR2 [PMID 12928150, 19248796, 32406909]; MTMR6 [PMID 12928150, 19248796, 32406909]; MTMR9 [PMID 12928150, 19248796, 32406909]; MTOR [PMID 12928150, 19248796, 32406909]; MTR [PMID 12928150, 19248796, 32406909]; MTRR [PMID 12928150, 19248796, 32406909].